SBML model, repository pachrys/PARC_PFOA_NG-PBK: PBK_PFOA

Compartments: intestine lumen ; intestine tissue ; liver extracellular ; liver intracellular ; plasma ; kidney proximal tubule tissue ; kidney proximal tubule lumen ; kidney rest of kidney tissue ; kidney rest of kidney lumen ; adipose ; restbody ; feces (size 1) ; urine (size 1) ; menstrual plasma (size 1)

Species
- amount of chemical in intestinal lumen: symbol AIntestine_lumen; in intestine lumen; initial 0
- amount of chemical in intestinal tissue: symbol AIntestine_tissue; in intestine tissue; initial 0
- amount of chemical in liver extracellular: symbol ALiver_extracellular; in liver extracellular; initial 0
- amount of chemical in liver intracellular: symbol ALiver_intracellular; in liver intracellular; initial 0
- amount of chemical in plasma: symbol APlasma; in plasma; initial 0
- amount of chemical in kidney tubule tissue: symbol AKidney_proximal_tubule_tissue; in kidney proximal tubule tissue; initial 0
- amount of chemical in kidney tubule lumen: symbol AKidney_proximal_tubule_lumen; in kidney proximal tubule lumen; initial 0
- amount of chemical in rest kidney tissue: symbol AKidney_rest_tissue; in kidney rest of kidney tissue; initial 0
- amount of chemical in rest kidney lumen: symbol AKidney_rest_lumen; in kidney rest of kidney lumen; initial 0
- amount of chemical in adipose: symbol AAdipose; in adipose; initial 0
- amount of chemical in restbody: symbol ARest; in restbody; initial 0
- cumulative amount of chemical in feces: symbol AFeces; in feces; initial 0
- cumulative amount of chemical in urine: symbol AUrine; in urine; initial 0
- cumulative amount of chemical in menstrual plasma: symbol AMenstrual; in menstrual plasma; initial 0

Reactions
1. J1_: amount of chemical in intestinal lumen <=> amount of chemical in intestinal tissue
   rate = kabs * AIntestine_lumen / VIntestine_lumen + VmaxOATP2B1 / (Km_OATP2B1 + AIntestine_lumen / VIntestine_lumen) * AIntestine_lumen / VIntestine_lumen
2. J2_: amount of chemical in intestinal tissue <=> amount of chemical in liver extracellular
   rate = QIntestine * AIntestine_tissue / VIntestine_tissue / PIntestine
3. J3_: amount of chemical in liver extracellular <=> amount of chemical in liver intracellular
   rate = Vmax_OATP1B1 / (Km_OATP1B1 + ALiver_extracellular / VLiver_extracellular * fup) * ALiver_extracellular / VLiver_extracellular * fup + Vmax_OATP1B3 / (Km_OATP1B3 + ALiver_extracellular / VLiver_extracellular * fup) * ALiver_extracellular / VLiver_extracellular * fup
4. J4_: amount of chemical in liver intracellular <=> amount of chemical in intestinal lumen
   rate = Vmax_BSEP / (Km_BSEP + ALiver_intracellular / VLiver_intracellular * fu_Liver_intracellular) * ALiver_intracellular / VLiver_intracellular * fu_Liver_intracellular
5. J5_: amount of chemical in liver extracellular <=> amount of chemical in plasma
   rate = (QIntestine + QLiver) * ALiver_extracellular / VLiver_extracellular / PLiver
6. J6_: amount of chemical in plasma <=> amount of chemical in liver extracellular
   rate = QLiver * APlasma / VPlasma
7. J7_: amount of chemical in plasma <=> amount of chemical in intestinal tissue
   rate = QIntestine * APlasma / VPlasma
8. J8_: amount of chemical in plasma <=> amount of chemical in kidney tubule tissue
   rate = QKidney * APlasma / VPlasma
9. J9_: amount of chemical in plasma <=> amount of chemical in adipose
   rate = QAdipose * APlasma / VPlasma
10. J10_: amount of chemical in plasma <=> amount of chemical in restbody
   rate = QRest * APlasma / VPlasma
11. J11_: amount of chemical in plasma <=> amount of chemical in kidney tubule lumen
   rate = GFR * APlasma / VPlasma * fup
12. J12_: amount of chemical in adipose <=> amount of chemical in plasma
   rate = QAdipose * AAdipose / VAdipose / PAdipose
13. J13_: amount of chemical in restbody <=> amount of chemical in plasma
   rate = QRest * ARest / VRest / PRest
14. J14_: amount of chemical in rest kidney tissue <=> amount of chemical in plasma
   rate = QKidney * AKidney_rest_tissue / VKidney_rest_tissue / PKidney
15. J15_: amount of chemical in kidney tubule tissue <=> amount of chemical in rest kidney tissue
   rate = QKidney * AKidney_proximal_tubule_tissue / VKidney_proximal_tubule_tissue
16. J16_: amount of chemical in kidney tubule lumen <=> amount of chemical in rest kidney lumen
   rate = QTubule * AKidney_proximal_tubule_lumen / VKidney_proximal_tubule_lumen
17. J17_: amount of chemical in kidney tubule lumen <=> amount of chemical in kidney tubule tissue
   rate = Vmax_OAT4 / (Km_OAT4 + AKidney_proximal_tubule_lumen / VKidney_proximal_tubule_lumen * fu_Kidney_proximal_tubule) * AKidney_proximal_tubule_lumen / VKidney_proximal_tubule_lumen * fu_Kidney_proximal_tubule
18. J18_: amount of chemical in intestinal lumen <=> cumulative amount of chemical in feces
   rate = kfe * AIntestine_lumen
19. J19_: amount of chemical in rest kidney lumen <=> cumulative amount of chemical in urine
   rate = QUrine * AKidney_rest_lumen / VKidney_rest_lumen
20. J20_: amount of chemical in plasma <=> cumulative amount of chemical in menstrual plasma
   rate = CL_menses * APlasma / VPlasma

Rules and equations
- Intestine_lumen = VIntestine_lumen
- Intestine_tissue = VIntestine_tissue
- Liver_extracellular = VLiver_extracellular
- Liver_intracellular = VLiver_intracellular
- Plasma = VPlasma
- Kidney_proximal_tubule_tissue = VKidney_proximal_tubule_tissue
- Kidney_proximal_tubule_lumen = VKidney_proximal_tubule_lumen
- Kidney_rest_tissue = VKidney_rest_tissue
- Kidney_rest_lumen = VKidney_rest_lumen
- Adipose = VAdipose
- Rest = VRest
- VIntestine_lumen = VIntestine_lumenc * BW
- VIntestine_tissue = VIntestine_tissuec * BW
- VLiver_extracellular = VLiver * (1 - 0.573)
- VLiver_intracellular = VLiver * 0.573
- VPlasma = VBloodc * (1 - HCT) * BW
- VKidney_proximal_tubule_tissue = 0.398 * VKidney * (0.137 * (1 - HCT) + 0.46)
- VKidney_proximal_tubule_lumen = 0.398 * VKidney * 0.403
- VKidney_rest_tissue = VKidney - VKidney_proximal_tubule_tissue - VKidney_proximal_tubule_lumen - VKidney_rest_lumen
- VKidney_rest_lumen = (VKidney - 0.398 * VKidney) * 0.283
- VAdipose = VAdiposec * BW / 0.9 + MAc / 0.9
- VRest = 0.94 * BW - (VIntestine_tissue + VLiver + VKidney + VAdipose + VPlasma)
- BW = 82
- QC = 4919.54
- HCT = 0.427
- QIntestine = QIntestinec / 0.96 * QC
- QIntestinec = VIntestine_tissuec / 0.014 * 0.144
- VKidney = VKidneyc * BW
- VKidneyc = 0.00421
- QKidney = QKidneyc / 0.96 * QC
- QKidneyc = VKidneyc / 0.00421 * 0.196
- VAdiposec = 0.96 - VAdrenalc - VBonec - VBonenonperfusedc - VBrainc - VBreastc - VHeartc - VMarrowc - VMusclec - VGonadc - VPancreasc - VSkinc - VSpleenc - VThyroidc - VUrinarytractc - VKidneyc - VLungc - VIntestine_tissuec - VStomachc - VLiverc - VBloodc
- MAc = 2.398
- VAdrenalc = 0.0002
- VBonec = 0.032
- VBonenonperfusedc = 0.095 - VBonec
- VBrainc = 1.45 / BW
- VBreastc = 0.000342
- VHeartc = 0.0045
- VMarrowc = 0.047
- VMusclec = 0.39
- VGonadc = 0.001
- VPancreasc = 0.00192
- VSkinc = 0.0488
- VSpleenc = 0.0021
- VThyroidc = 0.000274
- VUrinarytractc = 0.00104
- VLungc = 0.0068
- VStomachc = 0.0021
- VBloodc = 0.0761
- QAdipose = QAdiposec / 0.96 * QC
- QAdiposec = VAdiposec / 0.2 * 0.052
- VLiver = VLiverc * BW
- QRest = QC - (QAdipose + QIntestine + QKidney + QLiver)
- QLiver = QLiverc / 0.96 * QC
- QLiverc = VLiverc / 0.0247 * 0.065
- kabs = 56.9459
- VmaxOATP2B1 = VmaxOATP2B1c * VIntestine_lumen
- VmaxOATP2B1c = 228035978
- Km_OATP2B1 = 61563.9
- Vmax_OATP1B1 = Vmax_OATP1B1c * VLiver_extracellular
- Vmax_OATP1B1c = 4.12314e+09
- Vmax_OATP1B3 = Vmax_OATP1B3c * VLiver_extracellular
- Vmax_OATP1B3c = 402140177
- Vmax_OAT4 = Vmax_OAT4c * VKidney_proximal_tubule_tissue
- Km_OAT4 = 19461.3
- Vmax_BSEP = Vmax_BSEPc * VLiver_intracellular
- CL_menses = 0
- GFR = 144.382
- QUrine = 0.022 * BW
- QTubule = 0.36 * GFR
- SAlb = 41.7356
- fup = 1 / (1 + 29076.3 * SAlb * 0.001 / (1 - SAlb * 0.001 - 0.031) + 173.453 * 0.031 / (1 - SAlb * 0.001 - 0.031))
- R_L_ec = SAlb / 1.2e-06
- fu_Liver_intracellular = R_L_ec * fup / (1 + (R_L_ec - 1) * fup)
- R_PTL = SAlb / 0.0144
- fu_Kidney_proximal_tubule = R_PTL * fup / (1 + (R_PTL - 1) * fup)

Parameters
VIntestine_lumenc (volume fraction of intestine lumen) = 0.038 dimensionless; VIntestine_tissuec (volume fraction of intestine tissue) = 0.014 dimensionless; VLiverc (volume fraction of liver) = 0.0248 dimensionless; PIntestine (Partition coefficient plasma / intestine tissue) = 0.0343173 dimensionless; PKidney (Partition coefficient plasma / kidney) = 0.0849402 dimensionless; PLiver (Partition coefficient plasma / liver) = 0.0717292 dimensionless; PAdipose (Partition coefficient plasma / adipose) = 0.0934127 dimensionless; PRest (Partition coefficient plasma / Restbody) = 0.0410172 dimensionless; Km_OATP1B1 (Michaelis_Menten constant) = 21800.8 10^-6 gram litre^-1; Km_OATP1B3 (Michaelis_Menten constant) = 37932.9 10^-6 gram litre^-1; Vmax_OAT4c (Limiting rate of OAT4 relativized by kidney proximal tubule) = 1.37566e+10 10^-6 gram 8.64*10^4 second^-1 litre^-1; Vmax_BSEPc (Limiting rate of BSEP relativized by liver intracellular) = 4.85355e+07 10^-6 gram 8.64*10^4 second^-1 litre^-1
Km_BSEP (Michaelis-Menten constant) = 6790.75 10^-6 gram litre^-1; kfe (fecal excretion) = 3.36 86400*second^-1